Organism: Rattus norvegicus
Source: CORUM 5.0

Subunits:
Dag1
Dmd
Dtna
Dtnb
Nos1
Snta1

Complex: Dystrophin-71f-DAPC complex